Transport, Outer Membrane in Streptomyces coelicolor A3(2)
Subsystem of Sco-GEM, a genome-scale metabolic model of Streptomyces coelicolor A3(2). It holds 1 reaction.
The model file names no subsystems; reactions are grouped by the subsystem or pathway that their identifiers have in BiGG, VMH, KEGG or MetaCyc, so a group may be only a fragment of its pathway.

- Cu+ [extracellular] + H+ [cytoplasm] -> Cu+ [cytoplasm] + H+ [extracellular]. copper transport in via proton antiport, no gene assigned.